# Module M34: cobalt ion transport

Organism: Escherichia coli str. K-12 substr. MG1655
Source: Abasy Atlas
Method: natural decomposition of the regulatory network into locally independent modules

Genes:
- rcnA: Ni2+ / Co2+ efflux transporter
- rcnB: periplasmic protein involved in nickel/cobalt efflux
- rcnR: RcnR DNA-binding transcriptional repressor

Enriched processes: cobalt ion transport (GO:0006824, q = 3.9e-02); response to nickel cation (GO:0010045, q = 9.3e-05); response to cobalt ion (GO:0032025, q = 3.5e-05); nickel cation transmembrane transport (GO:0035444, q = 3.9e-02)
